A drug

Properties:
Formula: C24H19N2O4S2. Na
Exact mass: 486.0684
Mol weight: 486.54

Efficacy:
Antidiabetic, Peroxisome proliferator-activated receptor (PPAR) gamma agonist

Targets:
NR1C3 (PPARG)

Pathways of the targets:
PPAR signaling pathway (hsa03320)

Class:
Antidiabetic agent
DG01685  Insulin sensitizer
DG01795  PPAR gamma agonist
DG01683  Thiazolidinedione type PPAR agonist
DG02044  Hypoglycemic agent
DG01683  Thiazolidinedione type PPAR agonist

This drug is Edaglitazone sodium (USAN).
KEGG drug D03941

Classification:
Drug groups > Antidiabetic agent > DG01685  Insulin sensitizer > DG01795  PPAR gamma agonist > DG01683  Thiazolidinedione type PPAR agonist
Drug groups > Antidiabetic agent > DG02044  Hypoglycemic agent > DG01683  Thiazolidinedione type PPAR agonist
Target-based classification of drugs > Nuclear receptors > Thyroid hormone like receptors > Peroxisome proliferator-activated receptor (PPAR) > NR1C3 (PPARG)

Comment:
Treatment of type 2 diabetes

Cross-references:
CAS: 369631-81-2
PubChem: 47205929
LigandBox: D03941
